Caption: Positioning of MAPK signaling cascades upstream of NO and ROS production. The P. infestans elicitor, INF1, induces the tobacco MAPK cascade, MEK2-SIPK/NTF4, leading to production of NO. NO synthesis is abolished by VIGS of NOA1 even in the presence of INF1. However, INF1 does not induce expression of NOA1 suggesting post-transcriptional control of NOA1-influenced NO production by MEK2-SIPK/NTF4. Similarly, MEK2 activates SIPK, with phosphorylation of NTF4 resulting in ROS production. However, ROS production can also occur via the MEK1-SIPK-NTF6 pathway. Both routes lead to activation of RbohB, with VIGS of RbohB, SIPK, or NTF6 resulting in the absence of the Rboh-mediated oxidative burst. MAPK, mitogen-activated protein kinase; MEK2, MAPK kinase; NTF4, Nicotiana Fus-3-like kinase 4; SIPK, SA-induced protein kinase; VIGS, virus-induced gene silencing.
Paper: Redox Regulation in Plant Immune Function. Debra E. Frederickson Matika, et al. Antioxid Redox Signal. 2014 Sep 20;21(9):1373-1388. PMC4158969, F7
Pathway figure: Redox Regulation in Plant Immune Function
